Organism: Pseudomonas aeruginosa (strain LESB58)

Sub-pathway: menaquinol from 1,4-dihydroxy-2-naphthoate
Step 2 of 2: Ubiquinone/menaquinone biosynthesis C-methyltransferase UbiE, gene ubiE (PLES_54531), UniProt B7V3F6, EC 2.1.1.163, 2.1.1.201
  a 2-demethylmenaquinol + S-adenosyl-L-methionine = a menaquinol + S-adenosyl-L-homocysteine + H(+) [RHEA:42640]
  a 2-methoxy-6-(all-trans-polyprenyl)benzene-1,4-diol + S-adenosyl-L-methionine = a 5-methoxy-2-methyl-3-(all-trans-polyprenyl)benzene-1,4-diol + S-adenosyl-L-homocysteine + H(+) [RHEA:28286]
  Evidence for the pathway: by sequence model

Pathway: menaquinone biosynthesis (quinol/quinone metabolism) in Pseudomonas aeruginosa (strain LESB58).
